2-dehydro-3-deoxy-D-gluconate 5-dehydrogenase (kduD, UniProt P37769)

Organism: Escherichia coli K-12
EC: 1.1.1.127; 1.1.1.-

Function:
Involved in 2-deoxy-D-gluconate 3-dehydrogenase activity. Catalyzes the reduction of 2,5-diketo-3-deoxygluconate (DKII or 4,6-dihydroxy-2,5-dioxohexanoate) into 2-keto-3- deoxygluconate (KDG or 2-dehydro-3-deoxygluconate) with a concomitant oxidation of NADH.

Reactions catalysed:
2-Deoxygluconate + NAD => 3-Dehydro-2-deoxy-D-gluconate + NADH + Hydrogen Ion